Organism: Bos taurus
Type: enzyme
EC: 2.7.7.9
General function: Involved in UTP:glucose-1-phosphate uridylyltransferase
Specific function: Plays a central role as a glucosyl donor in cellular metabolic pathways.

Reactions:
Glucose 1-phosphate + Uridine triphosphate => Uridine diphosphate glucose + Pyrophosphate
Uridine diphosphate glucose + Pyrophosphate => Glucose 1-phosphate + Uridine triphosphate

Associated metabolites:
Uridine diphosphate glucose; Glucose 1-phosphate

Protein: UTP--glucose-1-phosphate uridylyltransferase (gene UGP2, UniProt Q07130, BMDBP00960)